NAD(+) biosynthesis in Geotalea uraniireducens (strain Rf4) (Geobacter uraniireducens)

Class: Cofactor biosynthesis

Sub-pathway: deamido-NAD(+) from nicotinate D-ribonucleotide
Step 1 of 1: Probable nicotinate-nucleotide adenylyltransferase, gene nadD (Gura_4130), UniProt A5G905, EC 2.7.7.18
  nicotinate beta-D-ribonucleotide + ATP + H(+) = deamido-NAD(+) + diphosphate [RHEA:22860]
  Function: Catalyzes the reversible adenylation of nicotinate mononucleotide (NaMN) to nicotinic acid adenine dinucleotide (NaAD).
  Evidence for the pathway: by sequence model

Sub-pathway: NAD(+) from deamido-NAD(+) (ammonia route)
Step 1 of 1: NH(3)-dependent NAD(+) synthetase, gene nadE (Gura_3754), UniProt A5G7Y9, EC 6.3.1.5
  deamido-NAD(+) + NH4(+) + ATP = AMP + diphosphate + NAD(+) + H(+) [RHEA:21188]
  Evidence for the pathway: by sequence model

Sub-pathway: quinolinate from iminoaspartate
Step 1 of 1: Quinolinate synthase, gene nadA (Gura_0199), UniProt A5GDD6, EC 2.5.1.72
  iminosuccinate + dihydroxyacetone phosphate => quinolinate + phosphate + 2 H2O + H(+) [RHEA:25888]
  Cofactors: [4Fe-4S] cluster
  Location: Cytoplasm
  Evidence for the pathway: by sequence model
